Glycerophospholipid metabolism in Bacillus cereus (strain Q1)

Class: Membrane lipid metabolism

Member: Glycerol-3-phosphate dehydrogenase [NAD(P)+], gene gpsA (BCQ_1574), UniProt B9IVM7, EC 1.1.1.94
  dihydroxyacetone phosphate + NADH + H(+) => sn-glycerol 3-phosphate + NAD(+) [RHEA:11092]
  dihydroxyacetone phosphate + NADPH + H(+) => sn-glycerol 3-phosphate + NADP(+) [RHEA:11096]
  Location: Cytoplasm
  Function: Catalyzes the reduction of the glycolytic intermediate dihydroxyacetone phosphate (DHAP) to sn-glycerol 3-phosphate (G3P), the key precursor for phospholipid synthesis.
  Evidence for the pathway: by sequence model
